Pathway: UMP biosynthesis via de novo pathway
Organism: Geobacillus thermodenitrificans (strain NG80-2)

Class: Pyrimidine metabolism

Sub-pathway: (S)-dihydroorotate from bicarbonate
Step 2 of 3: Aspartate carbamoyltransferase catalytic subunit, gene pyrB (GTNG_1006), UniProt A4IM30, EC 2.1.3.2
  carbamoyl phosphate + L-aspartate = N-carbamoyl-L-aspartate + phosphate + H(+) [RHEA:20013]
  Function: Catalyzes the condensation of carbamoyl phosphate and aspartate to form carbamoyl aspartate and inorganic phosphate, the committed step in the de novo pyrimidine nucleotide biosynthesis pathway.
  Evidence for the pathway: by sequence model
Step 3 of 3: Dihydroorotase, gene pyrC (GTNG_1007), UniProt A4IM31, EC 3.5.2.3
  (S)-dihydroorotate + H2O = N-carbamoyl-L-aspartate + H(+) [RHEA:24296]
  Cofactors: Zn(2+)
  Function: Catalyzes the reversible cyclization of carbamoyl aspartate to dihydroorotate.
  Evidence for the pathway: by sequence model

Sub-pathway: orotate from (S)-dihydroorotate (NAD(+) route)
Step 1 of 1: Dihydroorotate dehydrogenase B (NAD(+)), catalytic subunit, gene pyrD (GTNG_1011), UniProt A4IM35, EC 1.3.1.14
  (S)-dihydroorotate + NAD(+) = orotate + NADH + H(+) [RHEA:13513]
  Cofactors: FMN
  Location: Cytoplasm
  Function: Catalyzes the conversion of dihydroorotate to orotate with NAD(+) as electron acceptor.
Step 1 of 1: Dihydroorotate dehydrogenase B (NAD(+)), electron transfer subunit, gene pyrK (GTNG_1010), UniProt A4IM34
  Cofactors: [2Fe-2S] cluster, FAD
  Function: Responsible for channeling the electrons from the oxidation of dihydroorotate from the FMN redox center in the PyrD type B subunit to the ultimate electron acceptor NAD(+).
  Evidence for the pathway: by sequence model

Sub-pathway: UMP from orotate
Step 2 of 2: Orotidine 5'-phosphate decarboxylase, gene pyrF (GTNG_1012), UniProt A4IM36, EC 4.1.1.23
  orotidine 5'-phosphate + H(+) = UMP + CO2 [RHEA:11596]
  Evidence for the pathway: by sequence model
